MNXR154948: Transport of 2-Hydroxyestrone, Extracellular

Reaction: H(+) (MNXM1) [side 1] + ADP (MNXM40333) [side 1] + 2-hydroxyestrone (MNXM735147) [side 2] + phosphate (MNXM9) [side 1] = ATP (MNXM3) [side 1] + 2-hydroxyestrone (MNXM735147) [side 1] + H2O (WATER) [side 1]
Mass and charge balanced. Transport between compartments.

The same reaction in each source database:
- BiGG C05298te (Transport of 2-Hydroxyestrone, Extracellular): ADP C10H12N5O10P2 [cytosol] + H+ [cytosol] + Phosphate [cytosol] + 2-Hydroxyestrone [extracellular] = ATP C10H12N5O13P3 [cytosol] + H2O H2O [cytosol] + 2-Hydroxyestrone [cytosol]
- VMH C05298te: Water [cytosol] + ATP [cytosol] + 2-Hydroxyestrone [cytosol] => h [cytosol] + ADP [cytosol] + hydrogenphosphate [cytosol] + 2-Hydroxyestrone [extracellular]
